5 reactions in ModelSEED biochemistry, ordered through shared intermediates.

1. NADH + O2 + H+ + m-Cresol => H2O + NAD + 3-Hydroxybenzyl alcohol
  R07665, rxn07480; EC 1.14.13.-
2. NAD + 3-Hydroxybenzyl alcohol <=> NADH + H+ + 3-Hydroxybenzaldehyde
  3-hydroxybenzyl-alcohol dehydrogenase (NAD+), rxn19227; EC 1.1.1.-, 1.1.1.90; dG'0 1.1 +/- 2.1 kcal/mol (dGPredictor)
3. H2O + NADP + 3-Hydroxybenzaldehyde <=> NADPH + 2 H+ + 3-Hydroxybenzoate
  3-hydroxybenzaldehyde:NADP+ oxidoreductase, rxn07481; EC 1.2.1.7; dG'0 -6.8 +/- 0.6 kcal/mol (eQuilibrator)
4. NADPH + O2 + H+ + 3-Hydroxybenzoate => H2O + NADP + Protocatechuate
  3-hydroxybenzoate,NADPH:oxygen oxidoreductase (4-hydroxylating), rxn01189; EC 1.14.13.23
5. NADH + O2 + H+ + 3-Hydroxybenzoate => H2O + NAD + Gentisate
  3-hydroxybenzoate,NADH:oxygen oxidoreductase (6-hydroxylating), rxn01884; EC 1.14.13.24

The MetaCyc pathway above is m-cresol degradation.
Classes: Aromatic Compound Degradation; Degradation/Utilization/Assimilation